UBE2V2
Type: protein
Organism: Homo sapiens
Identifier: Q15819
Protein name: Ubiquitin-conjugating enzyme E2 variant 2

Curated causal relations that act on it:
1. Ub:E1 (UBA1 substrate) (complex: UBA1, Ubiquitin) up-regulates the activity of UBE2V2 by ubiquitination.
  Evidence (PMID 34199813; Homo sapiens): The ubiquitination process is mediated sequentially by three classes of enzymes consisting of a Ub-activating enzyme E1, a Ub-conjugating enzyme E2, and a Ub ligase E3. Ub is first activated by E1 in an adenosine 5′-triphosphate (ATP)-dependent manner t
2. Ub:E1 (UBA6 substrate) (complex: UBA6, Ubiquitin) up-regulates the activity of UBE2V2 by ubiquitination.
  Evidence (PMID 34199813; Homo sapiens): The ubiquitination process is mediated sequentially by three classes of enzymes consisting of a Ub-activating enzyme E1, a Ub-conjugating enzyme E2, and a Ub ligase E3. Ub is first activated by E1 in an adenosine 5′-triphosphate (ATP)-dependent manner t